MNXR158085: Transport of Methylmalonate, Antiport with Thio-Sulphate

Reaction: thiosulfate [side 1] + methylmalonate [side 2] = thiosulfate [side 2] + methylmalonate [side 1]
Mass and charge balanced. Transport between compartments.
Compounds:
- thiosulfate (MNXM1094289; chebi:33542), HO3S2, charge -1, SMILES [H]SS(=O)(=O)[O-]
- methylmalonate (MNXM1572; chebi:17453), C4H4O4, charge -2, SMILES CC(C(=O)[O-])C(=O)[O-]

The same reaction in each source database:
- BiGG HC00900t3 (Transport of Methylmalonate, Antiport with Thio-Sulphate): Thiosulfate [cytosol] + Methylmalonate [extracellular] = Thiosulfate [extracellular] + Methylmalonate [cytosol]
- VMH HC00900t3: thiosulfate(2-) [extracellular] + Methylmalonate [cytosol] => thiosulfate(2-) [cytosol] + Methylmalonate [extracellular]
